Organism: Escherichia coli K-12 MG1655
Location: Cell inner membrane; Multi-pass membrane protein
General function: Involved in transporter activity
Specific function: Proton symporter that senses osmotic shifts and responds by importing osmolytes such as proline, glycine betaine, stachydrine, pipecolic acid, ectoine and taurine. It is both an osmosensor and an osmoregulator which is available to participate early in the bacterial osmoregulatory response

Metabolites:
Betaine; Carnitine; Crotonobetaine; Ectoine; Hydrogen (gas); Hydrogen ion; L-Proline; Pipecolic acid; Stachydrine; Taurine

Gene Ontology:
Component: cell part; integral to membrane; intrinsic to membrane; membrane; membrane part
Function: transporter activity
Process: establishment of localization; transmembrane transport; transport

References:
PMID 9278503, PMID 7610040, PMID 8421314, PMID 15919996, PMID 16738553, PMID 14643666

Protein: Proline/betaine transporter (proP, b4111, UniProt P0C0L7); also called Proline porter II, PPII